LY 353381
Rattus norvegicus, Comparative Toxicogenomics Database, MeSH C115121

Interactions in context:
- LY 353381 metabolite results in increased expression of and results in increased activity of NQO1 protein (PMID 17876041)
- LY 353381 results in increased expression of and results in increased activity of NQO1 protein (PMID 17876041)
